Histone deacetylase inhibition leads to neural tube defects
Adverse outcome pathway 275, AOP-Wiki. Short name: HDAC inhibition leads to neural tube defects

Abstract:
The expression and function of histone deacetylases (HDAC) are well known during embryonic development and especially plays a pivotal role in the development of the nervous system. HDAC inhibition during embryonic development has been correlated to several congenital malformations mainly affecting neurodevelopment. However, the kind of malformation strongly depends on the timing of disturbance, i.e. when during embryonic development the exposure occurred. This AOP concentrates on disturbances by HDAC inhibition during the first weeks of neurodevelopment, before or around the time point of neural tube closure. Therefore, this AOP suggests a mechanism how HDAC inhibitors could lead to the observed neural tube defects. It assumes that HDAC inhibition leads to an imbalance of histone modifications and eventually to altered gene expression. In the next KE altered gene expression may lead to a wrong differentiation of neuroectodermal cells that cannot close the neural tube anymore and therefore leads to neural tube closure defects. This AOP is linked to case study 2 that investigates the effects of VPA and its structural analogs the EU-ToxRisk DART (development and reproductive toxicology) test methods.

Events in order:
1. Molecular initiating event: Histone deacetylase inhibition [molecular level]
2. Key event: Histone acetylation, increase [cellular level]
3. Key event: Altered, Gene Expression [molecular level]
4. Key event: Cell differentiation, altered [cellular level]
5. Adverse outcome: Neural tube defects [tissue level]

Causal links:
- Histone deacetylase inhibition leads to Histone acetylation, increase (adjacent)
- Histone acetylation, increase leads to Altered, Gene Expression (adjacent)
- Altered, Gene Expression leads to Cell differentiation, altered (adjacent)
- Cell differentiation, altered leads to Neural tube defects (adjacent)

Evidence for chemical initiation (Histone deacetylase inhibition):
HDIs are classified according to chemical nature and mode of mechanism: the short-chain fatty acids (e.g., butyrate, valproate), hydroxamic acids (e.g., suberoylanilide hydroxamic acid or SAHA, Trichostatin A or TSA), cyclic tetrapeptides (e.g., FK-228), benzamides (e.g., N-acetyldinaline and MS-275) and epoxides (depeudecin, trapoxin A) [Richon et al., 2003; Ropero and Esteller, 2007; Villar-Garea et al., 2004]. There is a report showing that TSA and butyrate competitively inhibit HDAC activity [Sekhavat et al., 2007]. HDIs inhibit preferentially HDACs with some selectiveness [Hu et al., 2003]. TSA (Trichostatin A) inhibits class I and II of HDACs, while butyrate inhibits class I and IIa (HDACs 4, 5, 7, 9) of HDACs [Ooi et al., 2015; Park and Sohrabji, 2016; Wagner et al., 2015]. TSA inhibits HDAC1, 2, and 3 [Damaskos et al., 2016], whereas MS-27-275 has an inhibitory effect for HDAC1 and HDAC3 (IC50 value of ~0.3 microM and ~8 microM, respectively), but no effect for HDAC8 (IC50 value >100 microM) [Hu et al., 2003].